OptFlux repository model iAC560: *Nicotinate and Nicotinamide Metabolism
Organism: Leishmania major strain Friedlin
5 reactions and 14 genes.

1. NAD kinase (NADK), EC 2.7.1.23
   ATP + Nicotinamide adenine dinucleotide => ADP + H + Nicotinamide adenine dinucleotide phosphate  (cytosol)
   Genes: LmjF06.0460

2. nicotinate phosphoribosyltransferase (NCTPPRT), EC 2.4.2.11
   Nicotinate D ribonucleotide + Diphosphate <=> H + Nicotinate + 5 Phospho alpha D ribose 1 diphosphate  (cytosol)
   Genes: LmjF33.0960

3. Nicotinate D-ribonucleotide kinase (NICRNTK)
   ADP + 2 H + Nicotinate D ribonucleotide <=> ATP + Nicotinate D ribonucleoside  (cytosol)
   Genes: LmjF30.0600 or LmjF29.2150 or LmjF13.0780 or LmjF30.0370 or LmjF32.1810 or LmjF36.4250 or LmjF07.0170 or LmjF27.0100 or LmjF11.0250

4. N-Ribosylnicotinamide ribohydrolase (PUNP8I), EC 3.2.2.1
   H2O + N Ribosylnicotinamide => H + Nicotinamide + D Ribose  (cytosol)
   Genes: LmjF29.2800

5. Pyrazinamidase (PYRZAMn)
   H2O + Maleamate => Maleate + Ammonium  (nucleus)
   Genes: LmjF26.0210 or LmjF34.2140